Reaction: hexadecanoate (MNXM108) + sphinganine (MNXM733692) = N-hexadecanoylsphinganine (MNXM46082) + H2O (WATER)
Mass and charge balanced.
Compounds:
- hexadecanoate (MNXM108; chebi:7896), C16H31O2, charge -1, SMILES CCCCCCCCCCCCCCCC(=O)[O-]
- sphinganine (MNXM733692; chebi:57817), C18H40NO2, charge 1, SMILES CCCCCCCCCCCCCCC[C@@H](O)[C@@H]([NH3+])CO
- N-hexadecanoylsphinganine (MNXM46082; chebi:67042), C34H69NO3, charge 0, SMILES CCCCCCCCCCCCCCCC(=O)N[C@@H](CO)[C@H](O)CCCCCCCCCCCCCCC
- H2O (WATER; mnx:WATER), H2O, charge 0, SMILES [H]O[H]

The same reaction in each source database:
- Rhea: sphinganine + hexadecanoate = N-hexadecanoylsphinganine + H2O
- SABIO-RK: H2O + N-Palmitoylsphinganine = Palmitate + Sphinganine

Names: ceramidase
EC numbers: 3.5.1.23 (ceramidase)
Source identifiers: Rhea 43440, SABIO-RK 10301
MetaNetX MNXR128036
